Organism: Trichodesmium erythraeum IMS101
Source: RegPrecise 3
Regulator type: Transcription factor
Regulation mode: activator
Size: 20 genes in 18 operons
Method: comparative genomics reconstruction; positions are relative to the first gene's start codon

Regulated operons:
- amt1. Site: AGTAGCATTTGATACA at -83 (score 4.9). Genes: amt1 (Tery_4477): ammonium transporter.
- SYNPCC7002_A0076. Sites: TGTAATTTAGACAACA at -191 (score 4.1); TGTAACTATATATACT at -110 (score 4.6). Genes: SYNPCC7002_A0076 (Tery_2891): hypothetical protein.
- SYNPCC7002_A2395. Site: AGTATTCAAAATTACA at -94 (score 4.3). Genes: SYNPCC7002_A2395 (Tery_0672): hypothetical protein.
- SYNPCC7002_A1954. Site: TGTAGTTATGGCTACC at -156 (score 4.3). Genes: SYNPCC7002_A1954 (Tery_3912): putative two-component sensor histidine kinase.
- glnA. Site: CGTAACACCCGATACA at -250 (score 4). Genes: glnA (Tery_3834): glutamine synthetase, type I.
- hupS. Site: AGTATCAAAAATAACA at -188 (score 4.3). Genes: hupS (Tery_3369): NiFe uptake hydrogenase, small subunit.
- hupL. Site: TGTAGCTACTGATAAA at -64 (score 4.1). Genes: hupL (Tery_3368): NiFe uptake hydrogenase, large subunit.
- nirA-nrtP-narB. Sites: TGTATTTTTATATAGT at -276 (score 3.8); TGTTATATAAGCTACG at -199 (score 4.1). Genes: nirA (Tery_1068): Nitrite reductase, ferredoxin dependent; nrtP (Tery_1069): Nitrate/nitrite transporter; narB (Tery_1070): Nitrate reductase.
- nrrA. Site: AGTAGCTTCTGTTACA at -89 (score 4.7). Genes: nrrA (Tery_0675): Transcriptional regulator, OmpR family.
- ntcB. Site: TGTATAAAATAACACA at -27 (score 4). Genes: ntcB (Tery_4333): Nitrogen assimilation transcriptional activator, LysR family.
- rpoD. Sites: TGTAAAATTTTGTACC at -199 (score 4); TGTAAAATAATTTATT at -46 (score 3.7). Genes: rpoD (Tery_5068): RNA polymerase sigma 70 factor.
- gifB. Site: TGTATCTGATGTTAGG at -349 (score 3.8). Genes: gifB (Tery_3029): Glutamine synthetase inactivating factor IF17.
- fur. Site: TGTATCATTGTCAATA at -40 (score 3.5). Genes: fur (Tery_1958): Ferric uptake regulator, Fur family.
- rbcL. Site: GATAACTATTACTACG at -293 (score 3.4). Genes: rbcL (Tery_4410): RuBisCO large subunit (EC 4.1.1.39).
- isiA. Site: AGTAATTGATCATACT at -134 (score 3.6). Genes: isiA (Tery_1667): Iron-stress chlorophyll-binding protein.
- gltS. Site: TGTATCCTAGGCAACA at -228 (score 4.2). Genes: gltS (Tery_0466): Glutamate synthase (NADPH dependent) large chain (EC 1.4.1.13).
- urtA. Site: AGTTACAAAAAAAACA at -390 (score 3.8). Genes: urtA (Tery_0130): Urea ABC transporter, substrate-binding protein.
- gor. Sites: TGTAGTCGTAGATATA at -208 (score 3.9); TGTAACTAATTATACT at -120 (score 4.7). Genes: gor (Tery_4747): glutathione reductase.

Regulon: NtcA regulon
Biological process: Nitrogen assimilation
Effector: 2-oxoglutarate
Regulator family: CRP
Regulator locus tag: Tery_2023
Regulog: NtcA - Cyanobacteria
